SP1-MCAF2 complex
Homo sapiens, CORUM

MCAF2 also binds to SETDB1, but more efficiently to SP1.

Functions: nucleus; DNA topological change; regulation of gene expression; negative regulation of DNA-templated transcription; chromosome organization; genomic imprinting
Purification: coimmunoprecipitation
Reference: PMID 15691849

Subunits (2):
- ATF7IP2 (activating transcription factor 7 interacting protein 2): Activating transcription factor 7-interacting protein 2
- SP1 (Sp1 transcription factor): Transcription factor Sp1
